MNXR202008: reaction in the MetaNetX namespace

Reaction: diphosphate (MNXM11) + beta-maaliene (MNXM491988) = (2E,6E)-farnesyl diphosphate (MNXM1363833)
Mass and charge balanced.

The same reaction in each source database:
- Rhea 73951: (2E,6E)-farnesyl diphosphate = beta-maaliene + diphosphate
